EC 1.1.1.149, 20alpha-hydroxysteroid dehydrogenase (SABIO-RK enzyme)
Other names: 20alpha-hydroxysteroid:NAD(P)+ 20-oxidoreductase; 20alpha-hydroxy steroid dehydrogenase; 20alpha-hydroxy steroid dehydrogenase; 20alpha-HSD; 20alpha-HSDH
Class: Oxidoreductases > Acting on the CH-OH group of donors > With NAD(+) or NADP(+) as acceptor

Reactions measured:
- NADP+ + Glycerol <-> H+ + NADPH + D-Glyceraldehyde
- NAD+ + 20alpha-Hydroxy-4-pregnen-3-one <-> NADH + H+ + Progesterone
- NADP+ + 20alpha-Hydroxy-4-pregnen-3-one <-> H+ + NADPH + Progesterone
- NAD+ + 17alpha,20alpha-Dihydroxypregn-4-en-3-one <-> NADH + H+ + 17alpha-Hydroxyprogesterone
- NADP+ + 17alpha,20alpha-Dihydroxypregn-4-en-3-one <-> H+ + NADPH + 17alpha-Hydroxyprogesterone
- H+ + NADPH + Pyridine-3-aldehyde <-> NADP+ + 3-Pyridinemethanol
- H+ + NADPH + Phenylglyoxal <-> Unknown + NADP+
- H+ + NADPH + Ethyl 3-oxobutanoate <-> NADP+ + Ethyl 3-hydroxybutanoate
- H+ + NADPH + Cyclohexan-1,2-dione <-> NADP+ + 2-Hydroxycyclohexanone
- NADP+ + 5alpha-Pregnan-3alpha,20alpha-diol <-> H+ + NADPH + 3alpha-Hydroxy-5alpha-pregnan-20-one
- H+ + NADPH + Corticosterone <-> NADP+ + 11beta,20alpha,21-Trihydroxy-4-pregnene-3-one
- H+ + NADPH + Camphorquinone <-> Unknown + NADP+
- H+ + NADPH + Cortisone <-> NADP+ + 11beta,17alpha,20alpha,21-Tetrahydroxy-4-pregnene-3-one
- H+ + NADPH + 2,4-Pentanedione <-> NADP+ + 4-Hydroxypentan-2-one
- NADP+ + Benzene dihydrodiol <-> H+ + NADPH + 2-Hydroxycyclohexa-3,5-diene-1-one
- H+ + NADPH + 5beta-Pregnane-3,20-dione <-> NADP+ + 20alpha-Hydroxy-5beta-pregnan-3-one
- H+ + NADPH + 17alpha,21-Dihydroxy-5beta-pregnane-3,11,20-trione <-> NADP+ + 17alpha,20alpha,21-Trihydroxy-5beta-pregnane-3,11-dione
- H+ + NADPH + 17alpha-Hydroxypregnenolone <-> NADP+ + 3beta,17alpha-Dihydroxypregn-5-en-20-ol
- NADP+ + Pregnanediol <-> H+ + NADPH + 3alpha-Hydroxy-5beta-pregnane-20-one
- H+ + NADPH + 17alpha,21-Dihydroxy-5beta-pregnane-3,20-dione <-> NADP+ + 17alpha,20alpha,21-Trihydroxy-5beta-pregnane-3-one
- H+ + NADPH + Pregnenolone <-> NADP+ + 3beta-Hydroxypregn-5-en-20-ol
- H+ + NADPH + Isatin <-> NADP+ + 2,3-Dihydroxyindole
- H+ + NADPH + 3beta-Hydroxy-5beta-pregnane-20-one <-> NADP+ + 5beta-Pregnan-3beta,20alpha-diol
- H+ + NADPH + p-Nitrobenzaldehyde <-> NADP+ + p-Nitrobenzyl alcohol
- NADP+ + 1,2,3,4-Tetrahydronaphth-1-ol <-> H+ + NADPH + alpha-Tetralone
- NADP+ + 3alpha-Hydroxy-5beta-pregnane-20-one <-> H+ + NADPH + 5beta-Pregnane-3,20-dione
- H+ + NADPH + 5alpha-Pregnan-3alpha,21-diol-20-one <-> NADP+ + 5alpha-Pregnan-3alpha,20alpha,21-triol
- H+ + NADPH + 5alpha-Pregnane-3,20-dione <-> NADP+ + 20alpha-Hydroxy-5alpha-pregnan-3-one